One lipid class (a kind of Globoside), from SwissLipids.
SMILES: [C@H]([C@@H](*)O)(NC(=O)*)CO[C@@H]1O[C@@H]([C@@H](O[C@@H]2O[C@@H]([C@H](O[C@@H]3[C@@H]([C@@H](O[C@H]4[C@@H]([C@H]([C@H]([C@H](O4)CO)O)O[C@H]5[C@@H]([C@@H](O[C@]6(O[C@@]([C@@H]([C@H](C6)O)NC(C)=O)([H])[C@@H]([C@@H](CO)O)O)C([O-])=O)[C@H]([C@@H](CO[C@]7(O[C@@]([C@@H]([C@H](C7)O)NC(C)=O)([H])[C@@H]([C@@H](CO)O)O)C([O-])=O)O5)O)O)NC(C)=O)[C@H]([C@@H](CO)O3)O)O)[C@@H]([C@H]2O)O)CO)[C@@H]([C@H]1O)O)CO

Together, these records describe Globoside NeuAc(a2-6)-MSGG.